Gene list: DEEKEN_LOW-NO3_UP
Species: Arabidopsis thaliana
Database: PlantGSEA
Description: Low NO3-induced_list (Table  S3 PubmedID:18485061)

Phloem-mobile signals play a major role in plant nutrition, development and communication. In the latter context, phloem-mobile RNAs have been associated with signalling between plant tissues. In this study, we focused on the identification of transcripts in the shoot phloem of the model plant Arabidopsis thaliana. To isolate transcripts expressed in phloem parenchyma cells and in companion cell-sieve element complexes, we used laser microdissection coupled to laser pressure catapulting (LMPC). Mobile transcripts in sieve elements were isolated from leaf phloem exuDates. After optimization of sampling and fixation, RNA of high quality was isolated from both sources. The modifications to the RNA amplification procedure described here were well suited to production of RNA of sufficient yield and quality for microarray experiments. Microarrays hybridized with LMPC-derived phloem tissue or phloem sap RNA allowed differentiation between phloem-expressed and mobile transcript species. Using this set of phloem transcripts and comparing them with microarrays derived from Databases of light, hormone and nutrient treatment experiments, we identified phloem-derived RNAs as mobile, potential long-distance signals. Our Dataset thus provides a search criterion for phloem-based signals hidden in the complex Datasets of microarray experiments. The availability of these comprehensive phloem transcript profiles will facilitate reverse-genetic studies and forward-genetic screens for phloem and long-distance RNA signalling mutants.
Authors: Liming Lai and Xijin Ge
Collection: Literature

Genes (12):
- MKK9 (MAP kinase kinase 9)
- WRKY70 (WRKY DNA-binding protein 70)
- FER1 (ferretin 1)
- OPT4 (oligopeptide transporter 4)
- AT3G49080 (Ribosomal protein S5 domain 2-like superfamily protein)
- MYBR1 (myb domain protein r1)
- SIB1 (sigma factor binding protein 1)
- AT5G14730 (uncharacterized protein)
- AT5G43150 (elongation factor)
- PUP1 (purine permease 1)
- PLA2A (phospholipase A 2A)
- RING1 (RING/U-box superfamily protein)
